One subsystem of Ankrah2021 - Genome scale metabolic model of Drosophila gut microbe Acetobacter pomorum (BioModels MODEL2002040003), a genome-scale metabolic model of Acetobacter pomorum: 1 reaction and 3 genes.

1. PMTCOATA, EC 2.3.1.39
   CoA + Palmitoyl-ACP (n-C16:0ACP) <-> acyl carrier protein + Palmitoyl-CoA (n-C16:0CoA)  (cytoplasm)
   Genes: ApDm4_0255 or ApDm4_1274 or ApDm4_0641

Genes: ApDm4_0255, ApDm4_1274, ApDm4_0641

Subsystem: Fatty acid synthesis